Reaction: S-adenosyl-L-methionine:columbamine O-methyltransferase
KEGG reaction R03721

[Equation]
S-Adenosyl-L-methionine + Columbamine <=> S-Adenosyl-L-homocysteine + Palmatine

[Compounds]
- S-Adenosyl-L-methionine (C00019, C15H22N6O5S)
- S-Adenosyl-L-homocysteine (C00021, C14H20N6O5S)
- Columbamine (C01795, C20H20NO4)
- Palmatine (C05315, C21H22NO4)

[Substrate-product pairs]
- S-Adenosyl-L-methionine / S-Adenosyl-L-homocysteine (RC00003)
- Columbamine / Palmatine (RC00392)

[Pathways]
- Isoquinoline alkaloid biosynthesis (map00950)
- Biosynthesis of secondary metabolites (map01110)

[Enzymes]
- columbamine O-methyltransferase (EC 2.1.1.118)

[Orthologs]
- columbamine O-methyltransferase (K13398)

[Cross-references]
- RHEA: 15376
